Compound: 3-Methyl-2-butenal
KEGG compound C07330
Also called: 3-Methylbut-2-enal; 3,3-Dimethyl-acrylaldehyde; Senecialdehyde; Prenal

Properties:
- Formula: C5H8O
- Exact mass: 84.0575
- Mol weight: 84.12

Reactions:
- N6-(Delta2-Isopentenyl)-adenine + H2O + Acceptor <=> Adenine + 3-Methyl-2-butenal + Reduced acceptor (R05708, EC 1.5.99.12)
- Torulene + Oxygen <=> 4'-Apo-beta,psi-caroten-4'-al + 3-Methyl-2-butenal (R09782, EC 1.13.11.59)

Pathways:
- Zeatin biosynthesis (map00908)

Cross-references:
- CAS: 107-86-8
- PubChem: 9538
- ChEBI: 15825
- J-GLOBAL: J9.338F
